Ortholog: villin
KEGG ortholog K05761
Symbol: VIL

## Functional classification
  KEGG Orthology (KO) > Brite Hierarchies > Protein families: signaling and cellular processes > Cytoskeleton proteins
  Cytoskeleton proteins > Eukaryotic cytoskeleton proteins > Actin filaments / Microfilaments > Actin-binding proteins > Gelsolin / villin

## Genes in model organisms
  Homo sapiens (human): VILL, VIL1
  Mus musculus (house mouse): Vil1, Vill
  Drosophila melanogaster (fruit fly): qua
  Arabidopsis thaliana (thale cress): VLN1, VLN2, VLN3, VLN4, VLN5
  Rattus norvegicus (rat): Vill, Vil1
  Danio rerio (zebrafish): vil1, vill
  Oryza sativa japonica (Japanese rice): Villin-2, OsJ_16056, 4341731, VLN5

## References
  Tomar A et al. Regulation of cell motility by tyrosine phosphorylated villin. Mol Biol Cell 15:4807-17 (2004) doi:10.1091/mbc.E04-05-0431
  Kumar N et al. Functional dissection and molecular characterization of calcium-sensitive actin-capping and actin-depolymerizing sites in villin. J Biol Chem 279:45036-46 (2004) doi:10.1074/jbc.M405424200
